A pathway in Rattus norvegicus.

How the pathway is wired (the order is not curated; it follows the arrows of the diagram):
1. (Xrcc4, LOC363251 (Nhej1)) leads to Ligase V

Also drawn, without a connecting line: (Xrcc5, Xrcc6); (NP_001101797.1 (Prkdc), Xrcc5, Xrcc6); (Xrcc6, Xrcc5, NP_001101797.1 (Prkdc))

Members (7): Prkdc, Xrcc5, Xrcc6, Xrcc4, Nhej1, Rad50, Mre11

Pathway name: Non-homologous end joining
Organism: Rattus norvegicus. WikiPathways WP1277.
This pathway was inferred from Homo sapiens pathway WP438(r29612)] with a 91% conversion rate.
Classified as: non-homologous end joining pathway of double-strand break repair

(From http://en.wikipedia.org/wiki/Non-homologous_end_joining) Non-homologous end joining (NHEJ) is a pathway that repairs double-strand breaks in DNA. NHEJ is referred to as "non-homologous" because the break ends are directly ligated without the need for a homologous template, in contrast to homologous recombination, which requires a homologous sequence to guide repair. NHEJ is evolutionarily conserved throughout all kingdoms of life and is the predominant double-strand break repair pathway in mammalian cells.